Organism: Danio rerio
EC: 4.2.1.2
Copies in the complex: 4

Function:
Catalyzes the reversible stereospecific interconversion of fumarate to L-malate.

Reactions catalysed:
L-Malic acid <=> Fumaric acid + Water

Enzyme or complex: Fumarate hydratase (Fumarate hydratase, mitochondrial, fh, UniProt Q7SX99)